Kinetic measurements of one enzymatic reaction
Chromobacterium violaceum: tryptophan alpha,beta-oxidase (EC 1.3.3.10). Source: L-tryptophan 2',3'-oxidase from Chromobacterium violaceum. Substrate specificity and mechanistic implications (PMID 7559518).
  - forward direction; pH 5.5, 30 °C; concentration(L-Tryptophan) 0 to 3.5e-05 M, Km(L-Tryptophan) 5.8e-06 ± 3e-07 M, kcat/Km(L-Tryptophan) 7e+12 M^-1 s^-1, concentration(unknown compound) 6.6e-09 M, kcat 39.6 ± 0.5 s^-1

Reaction: L-Tryptophan + O2 <-> H2O2 + alpha,beta-Didehydrotryptophan (SABIO-RK)
KEGG Reaction: R05317
MetaNetX Reaction: MNXR149188
Rhea Reaction: 49024 49026 49025 19901 19902 49027 19903 19904
MetaCyc Reaction: 1.4.3.17-RXN